Ribosomal RNA large subunit methyltransferase E (gene RLME, UniProt A0Q526, HMDBP12068); also called 23S rRNA Um2552 methyltransferase, rRNA (uridine-2'-O-)-methyltransferase

Organism: Francisella tularensis subsp. novicida U112
EC: 2.1.1.166
Specific function: Specifically methylates the uridine in position 2552 of 23S rRNA at the 2'-O position of the ribose in the fully assembled 50S ribosomal subunit.
Domains: FtsJ (PF01728)

Associated metabolites
2'-O-Methyluridine

Gene Ontology
Cellular component: cytoplasm
Molecular function: rRNA (uridine-2'-O-)-methyltransferase activity

References
PMID 17550600